A logical model

Compartments: extracellular; cytosol

Species
- nrg2a: symbol S_3; in extracellular; fixed. Neuregulin 2 alpha Derived from pro-neuregulin 2 UniProt ID: O14511 Gene Name: NRG2
- erbb4: symbol S_4; in extracellular; fixed. v-erb-a erythroblastic leukemia viral oncogene homolog 4 (avian) Receptor tyrosine-protein kinase erbB-4
- tgfa: symbol S_13; in extracellular; fixed. Transforming Growth Factor alpha UniProt ID: P01135 Gene Name: TGFA Gene ID: 7039
- ar: symbol S_17; in extracellular; fixed. Amphiregulin UniProt ID: P15514 Gene Name: AREG Gene ID: 374
- ship2: symbol S_23; in extracellular; fixed. Inositol polyphosphate phosphatase-like 1 UniProt ID: O15357 Gene Name: INPPL1 Gene ID: 3636
- pi3kr: symbol S_24; in extracellular; fixed. Reservoir of phosphatidylinositol-3-kinase [1]. phosphoinositide-3-kinase catalytic, alpha polypeptide (PIK3CA) UniProt Accession ID: P42336 catalytic, beta polypeptide (PIK3CB) UniPr
- erbb3: symbol S_26; in extracellular; fixed. v-erb-b2 erythroblastic leukemia viral oncogene homolog 3 (avian) Receptor tyrosine-protein kinase erbB-3
- nrg3: symbol S_31; in extracellular; fixed. Neuregulin-3 UniProt ID: P56975 Gene Name: NRG3 Gene ID: 10718
- nrg2b: symbol S_34; in extracellular; fixed. Neuregulin 2 alpha Derived from pro-neuregulin 2 UniProt ID: O14511 Gene Name: NRG2
- erbb1: symbol S_43; in extracellular; fixed. Epidermal growth factor receptor UniProt ID: P00533 Gene Name: EGFR
- nrg4: symbol S_45; in extracellular; fixed. Neuregulin-4 Derived from Pro-neruregulin-4. UniProt ID: Q8WWG1 Gene Name: NRG4
- hbegf: symbol S_46; in extracellular; fixed. Heparin-binding EGF-like growth factor UniProt ID: Q99075 Gene Name: HBEGF NCBI Gene ID: 1839
- mtorr: symbol S_51; in extracellular; fixed. mammalian target of rapamycin rreservoir of mtor
- sos1r: symbol S_54; in extracellular; fixed. Reservoir of son of sevenless homolog [1]. UniProt ID: Q07889 Gene Name: SOS1 Gene ID: 6654
- csrc: symbol S_56; in extracellular; fixed. SRC v-src avian sarcoma (Schmidt-Ruppin A-2) viral oncogene homolog Protein Product Name: Proto-oncogene tyrosine-protein kinase Src Uni
- pp2a: symbol S_57; in extracellular; fixed. PP2A consists of a common heterodimeric core enzyme, composed of a 36 kDa catalytic subunit (subunit C) and a 65 kDa constant regulatory subunit (PR65 or subunit A), that associates with a variety of regulatory subunits [10]. Proteins that associate with the core dimer include three families of regulatory subunits B (the R2/B/PR55/B55, R3/B''/PR72/PR130/PR59 and R5/B'/B56 families), the 48 kDa variable regulatory
- erbb2: symbol S_58; in extracellular; fixed. v-erb-b2 erythroblastic leukemia viral oncogene homolog 2, neuro/glioblastoma derived oncogene homolog (avian)
- pdk1: symbol S_61; in extracellular; fixed. 3-phosphoinositide-dependent protein kinase 1 Uniprot ID: Q15118 Gene Name: PDPK1
- epr: symbol S_62; in extracellular; fixed. Epiregulin UniProt ID: O14944 Gene Name: EREG Gene ID: O14944
- pten: symbol S_63; in extracellular; fixed. Phosphatase and tensin homolog
- pp2b: symbol S_67; in extracellular; fixed. Protein Phosphatase 2B Also known as: Calcineurin
- esp8r: symbol S_70; in extracellular; fixed. Epidermal growth factor receptor kinase substrate 8 UniProt ID: Q12929 Gene Na
- btc: symbol S_72; in extracellular; fixed. Probetacellulin UniProt ID: P35070 Gene Name: BTC
- nrg1a: symbol S_82; in extracellular; fixed. Neuregulin 1 alpha An isoform derived from Pro-neuregulin 1. Pro-neuregulin-1
- egf: symbol S_83; in extracellular; fixed. Epidermal growth factor UniProt ID: P01133 Gene Name: EGF Gene ID: 1950
- nrg1b: symbol S_85; in extracellular; fixed. Neuregulin 1 beta An isoform derived from Pro-neuregulin 1. Pro-neuregulin-1
- mkp: symbol S_92; in extracellular; fixed. Dual specificity phosphatase
- bir: symbol S_104; in extracellular; fixed. A chimeric protein produced when the first five N-terminal residues of EGF are replaced by first five N-terminal residues of Neu differentiation factor; binds and activates EGF and NDF receptors [1,2]. Pro-ne
- erbb13: symbol S_1; in cytosol; initial 0; levels 0-1. Heterodimer composed of ErbB1-and ErbB3-receptor [1]: Epidermal growth factor receptor UniProt ID: P00533
- hsp27: symbol S_2; in cytosol; initial 0; levels 0-1. Heat Shock Protein 27 Uniprot ID: P04792
- aktd: symbol S_5; in cytosol; initial 0; levels 0-1. Dummy species for akt [1].
- ptend: symbol S_6; in cytosol; initial 0; levels 0-1. Dummy species for Phosphatase and tensin homolog [1]: Also known as: Phosphatidylinositol 3,4,5-trisphosphate 3-phosphatase and dual-specificity protein phosphatase PTEN UniProt ID: P60484
- jnk: symbol S_7; in cytosol; initial 0; levels 0-1. Mitogen-activated protein kinase 8 [Homo sapiens (human)]
- erbb23: symbol S_8; in cytosol; initial 0; levels 0-1. Heterodimer composed of ErbB1-and ErbB2-receptor [1]: Receptor tyrosi
- mkk6: symbol S_9; in cytosol; initial 0; levels 0-1. Mitogen-activated protein kinase kinase 6 UniProt ID: P52564
- mkk4: symbol S_10; in cytosol; initial 0; levels 0-1. Dual specificity mitogen-activated protein kinase kinase 4 UniProt ID: P45985
- ca: symbol S_11; in cytosol; initial 0; levels 0-1. Calcium Ion PubChem ID:
- mekk4: symbol S_12; in cytosol; initial 0; levels 0-1. Mitogen-activated protein kinase kinase kinase 4 Uniprot ID: Q9Y6R4 Gene Name: MAP3K4

This is EGFR & ErbB Signaling (SBML model, repository KevinJChen/cellcollective).

Publication: PMID 19662154

The epidermal growth factor receptor (EGFR) signaling pathway is probably the best-studied receptor system in mammalian cells, and it also has become a popular example for employing mathematical modeling to cellular signaling networks. Dynamic models have the highest explanatory and predictive potential; however, the lack of kinetic information restricts current models of EGFR signaling to smaller sub-networks. This work aims to provide a large-scale qualitative model that comprises the main and also the side routes of EGFR/ErbB signaling and that still enables one to derive important functional properties and predictions. Using a recently introduced logical modeling framework, we first examined general topological properties and the qualitative stimulus-response behavior of the network. With species equivalence classes, we introduce a new technique for logical networks that reveals sets of nodes strongly coupled in their behavior. We also analyzed a model variant which explicitly accounts for uncertainties regarding the logical combination of signals in the model. The predictive power of this model is still high, indicating highly redundant sub-structures in the network. Finally, one key advance of this work is the introduction of new techniques for assessing high-throughput data with logical models (and their underlying interaction graph). By employing these techniques for phospho-proteomic data from primary hepatocytes and the HepG2 cell line, we demonstrate that our approach enables one to uncover inconsistencies between experimental results and our current qualitative knowledge and to generate new hypotheses and conclusions. Our results strongly suggest that the Rac/Cdc42 induced p38 and JNK cascades are independent of PI3K in both primary hepatocytes and HepG2. Furthermore, we detected that the activation of JNK in response to neuregulin follows a PI3K-dependent signaling pathway. (part 1 of 4)